C11orf58 (chromosome 11 open reading frame 58)
Signalling relations curated in SPIKE. Organism: Homo sapiens.

Interacts with: A2M (Y2H) [PMID 16169070, 17145710]; IKBKE (Y2H) [PMID 17145710, 17353931]; HLA-B (Y2H) [PMID 17145710, 17353931]; MCC (Y2H) [PMID 17145710]